Relations of Homo sapiens OR51A4 in Comparative Toxicogenomics Database, through Pathway Commons

OR51A4 is affected by aflatoxin B1 [PMID 27153756, 28458013]; bisphenol F [PMID 31601247]; fulvestrant [PMID 31601247].